premnaspirodiene oxygenase
Rhea reaction RHEA:32455

Enzyme classification: EC 1.14.14.151, premnaspirodiene oxygenase
Equation: (-)-vetispiradiene + 2 reduced [NADPH--hemoprotein reductase] + 2 O2 = solavetivone + 2 oxidized [NADPH--hemoprotein reductase] + 3 H2O + 2 H(+)
Left side:
- (-)-vetispiradiene [premnaspirodiene]: CHEBI:46971; formula C15H24, charge 0; SMILES C=C(C)[C@@H]1CC[C@@]2(C1)C(C)=CCC[C@H]2C
- 2 x reduced [NADPH--hemoprotein reductase]: GENERIC:11964; reactive part FMNH2 (CHEBI:57618)
- 2 x O2 [dioxygen]: CHEBI:15379; formula O2, charge 0; SMILES O=O
Right side:
- solavetivone: CHEBI:9192; formula C15H22O, charge 0; SMILES C=C(C)[C@@H]1CC[C@@]2(C1)C(C)=CC(=O)C[C@H]2C
- 2 x oxidized [NADPH--hemoprotein reductase]: GENERIC:11965; reactive part FMN (CHEBI:58210)
- 2 x H(+) [hydron]: CHEBI:15378; formula H, charge 1; SMILES [H+]
- 3 x H2O [water]: CHEBI:15377; formula H2O, charge 0; SMILES O
Reaction SMILES (left to right): C=C(C)[C@@H]1CC[C@@]2(C1)C(C)=CCC[C@H]2C.CC1=C(C)C=C2C(=C1)NC1=C(NC(=O)NC1=O)N2C[C@H](O)[C@H](O)[C@H](O)COP(=O)([O-])[O-].CC1=C(C)C=C2C(=C1)NC1=C(NC(=O)NC1=O)N2C[C@H](O)[C@H](O)[C@H](O)COP(=O)([O-])[O-].O=O.O=O>>C=C(C)[C@@H]1CC[C@@]2(C1)C(C)=CC(=O)C[C@H]2C.CC1=C(C)C=C2C(=C1)/N=C1/C(=O)[N-]C(=O)N=C1N2C[C@H](O)[C@H](O)[C@H](O)COP(=O)([O-])[O-].CC1=C(C)C=C2C(=C1)/N=C1/C(=O)[N-]C(=O)N=C1N2C[C@H](O)[C@H](O)[C@H](O)COP(=O)([O-])[O-].[H]O[H].[H]O[H].[H]O[H].[H+].[H+]
Status: approved, chemically balanced.
Cross-references: MetaCyc RXN-13397; KEGG R10073
Comment: Multi-step reaction: RHEA:28623 and RHEA:28627.

Enzymes curated in Swiss-Prot (1 proteins, 1 organisms):
- Hyoscyamus muticus (Egyptian henbane): CYP71D55, Premnaspirodiene oxygenase (A6YIH8; experimental; PMID:17715131)

Literature: PMID:17715131
